Lipid Peroxidation leads to Protein Adduct Formation
Key event relationship 1728, AOP-Wiki
Upstream event: Lipid Peroxidation
Downstream event: Protein Adduct Formation

Part of:
- CYP2E1 activation and formation of protein adducts leading to neurodegeneration (AOP 260)

Description:
Two main products of lipid peroxidation are MDA and HNE which are highly reactive electrophilic aldehydes. Protein adduct formation by HNE-modification of proteins is the main reaction which occurs in cells after lipid peroxidation. HNE-adducts are also used as markers for lipid peroxidation. There are two main principles of HNE-modification of proteins, the Schiff’s Base Formation and the Michael Addition. Schiff’s Base Formation is the reaction of the aldehydic group of HNE with an amino group of a protein. Where the Michael Addition is a reaction of the HNE double bond to a protein side chain. HNE has the preference for amino acid modification Cys à His à Lys which results in a covalent adduct with the protein nucleophilic side chain.

Weight of evidence:
In the 80s it was already found that HNE can react with proteins and form adducts. Since HNE is a highly reactive electrophilic aldehyde it can easily react with proteins in a timeframe of seconds to minutes. Because of the high reactivity only 1-8% of the HNE formed will interact with proteins, but the number of proteins which are altered lies in the hundreds. Several detection techniques are known to find HNE-adducts, but since some are at low abundance it is hard to find them all. One example is proteomic analysis performed by Andringa et al. After ethanol exposure in rats HNE modified proteins were detected in mitochondria. In a more recent study a direct link was made between lipid peroxidation and protein modifications. With the use of rapid SERS monitoring detection of lipid peroxidation as well as protein modification was performed.

Biological plausibility:
It is known that protein adducts are formed by HNE after lipid peroxidation, so it is biological plausible.

Uncertainties and inconsistencies:
Other aldehyde products of lipid peroxidation can also form protein adducts with proteins. Since HNE is specific for lipid peroxidation it is widely used as marker.

References:
Ayala, A., Muñoz, M. F. & Argüelles, S. Lipid peroxidation: Production, metabolism, and signaling mechanisms of malondialdehyde and 4-hydroxy-2-nonenal. Oxidative Medicine and Cellular Longevity 2014, (2014).
Andringa, K. K., Udoh, U. S., Landar, A. & Bailey, S. M. Proteomic analysis of 4-hydroxynonenal (4-HNE) modified proteins in liver mitochondria from chronic ethanol-fed rats. Redox Biol. 2, 1038–1047 (2014).
Sultana, R., Perluigi, M. & Butterfield, D. A. Lipid peroxidation triggers neurodegeneration: A redox proteomics view into the Alzheimer disease brain. Free Radical Biology and Medicine 62, 157–169 (2013).
Castro, J. P., Jung, T., Grune, T. & Siems, W. 4-Hydroxynonenal (HNE) modified proteins in metabolic diseases. Free Radical Biology and Medicine 111, 309–315 (2017).
Poli, G. et al. Enzymatic impairment induced by biological aldehydes in intact rat liver cells. Res. Commun. Chem. Pathol. Pharmacol. 38, (1982).
Siems, W. & Grune, T. Intracellular metabolism of 4-hydroxynonenal. in Molecular Aspects of Medicine 24, 167–175 (2003).
Codreanu, S. G., Zhang, B., Sobecki, S. M., Billheimer, D. D. & Liebler, D. C. Global analysis of protein damage by the lipid electrophile 4-hydroxy-2-nonenal. Mol. Cell. Proteomics 8, 670–80 (2009).
Gong, T. et al. Rapid SERS monitoring of lipid-peroxidation-derived protein modifications in cells using photonic crystal fiber sensor. Journal of Biophotonics 9, 32–37 (2016).